PHLDA1 (pleckstrin homology-like domain, family A, member 1)
Signalling relations curated in SPIKE. Organism: Homo sapiens.

Interacts with: PABPC4 (Y2H) [PMID 11369516, 17145710]; PLSCR1 (IP) [PMID 16189514, 16713569]; MDFI (IP) [PMID 16189514, 16713569]; KRTAP4-12 (IP) [PMID 16189514, 16713569]; EIF3D (Y2H) [PMID 11369516]; RPL14 (IP) [PMID 16189514]